19 reactions in ModelSEED biochemistry, ordered through shared intermediates.

1. rxn04159 | chlorophyllide-a:NADP+ oxidoreductase | NADPH + H+ + Divinyl chlorophyllide a <=> NADP + Chlorophyllide | EC 1.3.1.75
2. rxn41329 | unnamed reaction | Chlorophyllide + 2 Oxidized-ferredoxins <=> 2 H+ + 2 Reduced-ferredoxins | EC 1.3.7.13
3. rxn40615 | unnamed reaction | S-Adenosyl-L-methionine + 12-ethyl-8-isobutylbacteriochlorophyllide d <=> S-Adenosyl-homocysteine + H+ + 12-ethyl-8-isobutylbacteriochlorophyllide c | EC 2.1.1.333
4. rxn48041 | unnamed reaction | H+ + Farnesyldiphosphate + 12-ethyl-8-isobutylbacteriochlorophyllide c <=> PPi + 12-ethyl-8-isobutylbacteriochlorophyll c
5. rxn41613 | unnamed reaction | (31R)-8,12-diethylbacteriochlorophyllide d <=> H2O + 3V[E,E]-bacteriochlorophyllide d | EC 4.2.1.169
6. rxn40635 | unnamed reaction | S-Adenosyl-L-methionine + 3V[E,E]-bacteriochlorophyllide d <=> S-Adenosyl-homocysteine + H+ + 12-ethyl-8-propyl-3-vinylbacteriochlorophyllide d | EC 2.1.1.332
7. rxn46874 | unnamed reaction | S-Adenosyl-L-methionine + 12-ethyl-8-propyl-3-vinylbacteriochlorophyllide d <=> S-Adenosyl-homocysteine + H+ + 12-ethyl-8-isobutyl-3-vinylbacteriochlorophyllide d
8. rxn44122 | unnamed reaction | 12-ethyl-8-isobutylbacteriochlorophyllide d <=> H2O + 12-ethyl-8-isobutyl-3-vinylbacteriochlorophyllide d
9. rxn44224 | unnamed reaction | NADPH + H+ => NADP + Chlorophyllide | EC 1.3.1.75
10. rxn45251 | unnamed reaction | H2O + Chlorophyllide <=> CO2 + Methanol + 3V[E,M]-bacteriochlorophyllide d | EC 3.1.1.100
11. rxn43512 | unnamed reaction | S-Adenosyl-L-methionine + 3V[E,M]-bacteriochlorophyllide d <=> S-Adenosyl-homocysteine + H+ + 3V[E,E]-bacteriochlorophyllide d | EC 2.1.1.331
12. rxn44429 | unnamed reaction | 12-ethyl-8-propylbacteriochlorophyllide d <=> H2O + 12-ethyl-8-propyl-3-vinylbacteriochlorophyllide d
13. rxn45172 | unnamed reaction | S-Adenosyl-L-methionine + (31R)-8,12-diethylbacteriochlorophyllide d <=> S-Adenosyl-homocysteine + H+ + (31R)-8,12-diethylbacteriochlorophyllide c
14. rxn44496 | unnamed reaction | H+ + Farnesyldiphosphate + (31R)-8,12-diethylbacteriochlorophyllide c <=> PPi + (31R)-8,12-diethylbacteriochlorophyll c
15. rxn46949 | unnamed reaction | S-Adenosyl-L-methionine + 12-ethyl-8-propylbacteriochlorophyllide d <=> S-Adenosyl-homocysteine + H+ + 12-ethyl-8-propylbacteriochlorophyllide c
16. rxn46300 | unnamed reaction | H+ + Farnesyldiphosphate + 12-ethyl-8-propylbacteriochlorophyllide c <=> PPi + 12-ethyl-8-propylbacteriochlorophyll c
17. rxn47233 | unnamed reaction | (31R)-8-ethyl-12-methylbacteriochlorophyllide d <=> H2O + 3V[E,M]-bacteriochlorophyllide d
18. rxn47469 | unnamed reaction | S-Adenosyl-L-methionine + (31R)-8-ethyl-12-methylbacteriochlorophyllide d <=> S-Adenosyl-homocysteine + H+ + (31R)-8-ethyl-12-methylbacteriochlorophyllide c
19. rxn43281 | unnamed reaction | H+ + Farnesyldiphosphate + (31R)-8-ethyl-12-methylbacteriochlorophyllide c <=> PPi + (31R)-8-ethyl-12-methylbacteriochlorophyll c

These steps belong to the MetaCyc pathway bacteriochlorophyll c biosynthesis.
Classes: Chlorophyll Biosynthesis; Porphyrin Compound Biosynthesis; Cofactor, Prosthetic Group, Electron Carrier, and Vitamin Biosynthesis